Organism: Arabidopsis thaliana
Assembly: Heterotetramer

Components:
myo-inositol hexakisphosphate (CHEBI:17401), 1 copy
zinc(2+) (CHEBI:29105), 3 copies
ASK12 (SKP1-like protein 12, UniProt O65674), 1 copy
TIR1 (Protein TRANSPORT INHIBITOR RESPONSE 1, UniProt Q570C0), 1 copy
RBX1B (RING-box protein 1b, UniProt Q9M2B0), 1 copy
CUL2 (Cullin-2, UniProt Q9SRZ0), 1 copy

Ligands: indole-3-acetic acid (IAA) (CHEBI:16411)
EC: 2.3.2.27
Evidence: biological system reconstruction evidence based on inference from background scientific knowledge used in manual assertion (ECO:0005547)
References: PMID 21554755, PMID 17410169

Complex: SCF(TIR1) ubiquitin ligase complex, variant CUL2-RBX1B-ASK12
Complex Portal accession: CPX-1589
Also called: CRL1 complex; Cullin-RING Ligase 1 complex; Cullin-RING ubiquitin Ligase 1 complex; Cullin-Really Interesting New Gene E3 Ligase 1; Cullin-RING E3 ubiquitin ligase 1; SCF-TIR1 ubiquitin-ligase complex

SCF-TIR1 is a member of the SCF (Skp1-Cullin-F-box) E3 ubiquitin ligase family, which catalyse the last step of ubiquitination cascade, promoting transfer of ubiquitin from an E2 enzyme to form a covalent bond with a substrate lysine. It perceives auxin signal and degrades Aux/IAA transcription repressors.

Properties: CUL2 is elongated and functions as a scaffold in the complex. ASK12 binds to the N-terminal region of CUL2 and acts as an adapter recruiting the F-box protein TIR1 which binds to indole-3-acetic acid (IAA) and the substrate, Aux/IAA transcription repressors. RBX1B binds to the C-terminal cullin-homology domain of CUL2 and recruits E2 enzyme. The leucine-rich repeat domain of TIR1 contains an inositol hexakisphosphate co-factor and recognizes auxin and the Aux/IAA polypeptide substrate through a single surface pocket. Anchored to the base of the TIR1 pocket, auxin binds to a partially promiscuous site. Docked on top of auxin, the Aux/IAA substrate peptide occupies the rest of the TIR1 pocket and completely encloses the hormone-binding site. By filling in a hydrophobic cavity at the protein interface, auxin enhances the TIR1-substrate interactions by acting as a molecular glue.

Gene Ontology: response to auxin (GO:0009733); SCF ubiquitin ligase complex (GO:0019005); auxin-activated signaling pathway (GO:0009734)